formate to dimethyl sulfoxide electron transfer

Organisms with evidence: Escherichia coli K-12, Escherichia coli str. K-12 substr. MG1655
Source: MetaCyc

Identifier: PWY0-1356
Pathway class: Anaerobic Respiration; Electron Transfer Chains
Expected taxonomic range: Bacteria
Key reactions: dimethyl sulfoxide reductase; formate dehydrogenase (menaquinone)

Reactions in order:
1. a menaquinone + 2 H+ + formate [out] => a menaquinol + CO2 [out] + H+ [out] (EC 1.17.5.3; FORMATEDEHYDROG-RXN)
   enzyme: formate dehydrogenase N [Escherichia coli], encoded by fdnG (b1474) + fdnH (b1475) + fdnI (b1476); cofactors: a [4Fe-4S] iron-sulfur cluster, protoheme, bis(guanylyl molybdopterin) cofactor; inhibited by iodoacetamide, azide, p-hydroxymercuribenzoate, hydrogen cyanide, oxygen
   enzyme: formate dehydrogenase [Escherichia coli], encoded by fdoG (b3894) + fdoH (b3893) + fdoI (b3892); cofactors: bis(guanylyl molybdopterin) cofactor
2. a menaquinol + dimethyl sulfoxide [out] => a menaquinone + H2O [out] + dimethyl sulfide [out] (EC 1.8.5.3; DIMESULFREDUCT-RXN)
   enzyme: dimethyl sulfoxide reductase [Escherichia coli], encoded by dmsA (b0894) + dmsB (b0895) + dmsC (b0896); cofactors: a [4Fe-4S] iron-sulfur cluster, bis(guanylyl molybdopterin) cofactor; located in periplasm (sensu Gram-negative Bacteria), inner membrane (sensu Gram-negative Bacteria)

Genes (9): fdnG, fdnH, fdnI, fdoG, fdoH, fdoI, dmsA, dmsB, dmsC
